Lac-Phe pathway
Mus musculus pathway, WikiPathways WP5240
Classified as: obesity; classic metabolic pathway; signaling pathway

Lac-Phe is formed by Cndp2 and exported outside the cell, into the blood circulation by Abcc5. It is linked to food intake and obesity, where it is increased after exercise and suppresses food intake. 

Homology converted from WP5239.

Interactions (the order is not curated; it follows the arrows of the diagram):
1. (S)-lactate is converted to Lac-Phe (also taking part, side not shown in the drawing: L-phenylalanine; catalysed by CNDP2; Rhea 66724; PMID 25964343)
2. Lac-Phe -- Lac-Phe (catalysed by ABCC5; Rhea 66720; PMID 25964343, 35705806)

Genes and proteins (2): Abcc5, Cndp2

Metabolites: L-phenylalanine (ChEBI 58095), (S)-lactate (ChEBI 16651), Lac-Phe (ChEBI 167456)

References:
- Li VL et al. (2022) An exercise-inducible metabolite that suppresses feeding and obesity. Nature. PMID 35705806
- Jansen RS et al. (2015) N-lactoyl-amino acids are ubiquitous metabolites that originate from CNDP2-mediated reverse proteolysis of lactate and amino acids. Proc Natl Acad Sci U S A. PMID 25964343